enz (ZFIN:ZDB-GENE-070117-2040)
GO-CAM causal activity model. Organism: Danio rerio.

Annotated activities:
- ZDB-GENE-070117-2040 acts causally upstream of or within pigment cell development [PMID 18665240]